A KEGG ortholog group

## Reactions catalysed
  S-Methyl-5-thio-D-ribulose 1-phosphate <=> S-Methyl-1-thio-D-xylulose 5-phosphate (R12718)

## Pathways
  Cysteine and methionine metabolism (map00270)
  Metabolic pathways (map01100)

## Functional classification
  Enzymes > 5. Isomerases > 5.3  Intramolecular oxidoreductases > 5.3.3  Transposing C=C bonds > 5.3.3.23  this ortholog

This ortholog is S-methyl-5-thioribulose 1-phosphate isomerase.
KEGG ortholog K25035
Symbol: rlp
EC: 5.3.3.23

## Cross-references
  COG: COG1850

## References
  Erb TJ et al. A RubisCO-like protein links SAM metabolism with isoprenoid biosynthesis. Nat Chem Biol 8:926-32 (2012) PMID:23042035
